MNXR160965: Phospholipase A2 (20:5(5Z,8Z,11Z,14Z,17Z)/18:0) (phosphatidylethanolamine)

Reaction: 1-20:5(5Z,8Z,11Z,14Z,17Z)-2-lysophosphatidylethanolamine (MNXM1091657) + octadecanoate (MNXM236) = Phosphatidylethanolamine(20:5(5Z,8Z,11Z,14Z,17Z)/18:0) (MNXM1093902) + H2O (WATER)
Not balanced or not checked.
Compounds:
- 1-20:5(5Z,8Z,11Z,14Z,17Z)-2-lysophosphatidylethanolamine (MNXM1091657; biggM:1agpe205)
- octadecanoate (MNXM236; chebi:25629), C18H35O2, charge -1, SMILES CCCCCCCCCCCCCCCCCC(=O)[O-]
- Phosphatidylethanolamine(20:5(5Z,8Z,11Z,14Z,17Z)/18:0) (MNXM1093902; biggM:pe205n3180)
- H2O (WATER; mnx:WATER), H2O, charge 0, SMILES [H]O[H]

The same reaction in each source database:
- BiGG PLA2PE_EPA_STC_c (Phospholipase A2 (20:5(5Z,8Z,11Z,14Z,17Z)/18:0) (phosphatidylethanolamine)): H+ + Octadecanoate (n-C18:0) + 1-20:5(5Z,8Z,11Z,14Z,17Z)-2-lysophosphatidylethanolamine = H2O H2O + Phosphatidylethanolamine(20:5(5Z,8Z,11Z,14Z,17Z)/18:0)
